MNXR137692: Sulfite Reductase (menaquinone)

Reaction: PMF (MNXM01) [side 1] + sulfite (MNXM726339) [side 1] + 3 menaquinol-7 [side 2] = PMF (MNXM01) [side 2] + 3 menaquinone-7 (MNXM12236) [side 2] + hydrogen sulfide (MNXM1366460) [side 1] + 3 H2O (WATER) [side 1]
Not balanced or not checked. Transport between compartments.
Compounds:
- PMF (MNXM01; mnx:PMF), H, charge 1, SMILES [H+]
- sulfite (MNXM726339; chebi:17359), O3S, charge -2, SMILES O=S([O-])[O-]
- menaquinol-7 (named as in the source reaction)
- menaquinone-7 (MNXM12236; chebi:44245), C46H64O2, charge 0, SMILES CC(C)=CCC/C(C)=C/CC/C(C)=C/CC/C(C)=C/CC/C(C)=C/CC/C(C)=C/CC/C(C)=C/CC1=C(C)C(=O)C2=CC=CC=C2C1=O
- hydrogen sulfide (MNXM1366460; chebi:29919), HS, charge -1, SMILES [H][S-]
- H2O (WATER; mnx:WATER), H2O, charge 0, SMILES [H]O[H]

The same reaction in each source database:
- ModelSEED rxn13745 (Sulfite Reductase (menaquinone); SO3R2): H+ [inside] + Sulfite [inside] + 3 mql7 [outside] = 3 H2O [inside] + H+ [outside] + H2S [inside] + 3 Menaquinone 7 [outside]
